Caption: Update version of the late stages of the TPP metabolic pathway. Details are provided under “Discussion.” C14–C19 fatty acyl groups and phleic acids present in the diacyltrehalose TPP intermediates (DAT) and TPP are represent by blue and black lines, respectively. PM, plasma membrane; OM, outer membrane (mycomembrane); SP, signal peptide; Ct, C terminus; Nt, N terminus. The AAA signal peptidase cleavage motif of PE is shown in red.
Paper: The final assembly of trehalose polyphleates takes place within the outer layer of the mycobacterial cell envelope. Laurie Thouvenel, et al. J Biol Chem. 2020 Aug 7;295(32):11184-11194. PMC7415978, F6
Pathway figure: Final assembly of trehalose polyphleates takes place within the outer layer of the mycobacterial cell envelope
